One subsystem of Smallbone2013 - Yeast metabolic model with modular rate law (BioModels BIOMD0000000472), a genome-scale metabolic model of Saccharomyces cerevisiae S288C: 1 reaction.
The model assigns no subsystems; reactions are grouped by the KEGG pathway of their KEGG reaction, so a group may be only a fragment of its pathway.

1. dolichyl-phosphate D-mannosyltransferase
   dolichyl phosphate + GDP-alpha-D-mannose <-> dolichyl D-mannosyl phosphate + GDP  (cell)

Subsystem: N-Glycan biosynthesis